Igf2 (MGI:MGI:96434)
GO-CAM causal activity model. Organism: Mus musculus.

Annotated activities:
- Igf2 has insulin-like growth factor receptor binding; input Igf2r [physical interaction: PMID 14566968]
- Igf2 acts causally upstream of or within positive regulation of transcription by RNA polymerase II [genetic interaction: PMID 18762576]
- Igf2 acts causally upstream of or within animal organ morphogenesis [mutant phenotype: PMID 12101187]
- Igf2 acts causally upstream of or within exocrine pancreas development (results in development of pancreas) [mutant phenotype: PMID 12101187]
- Igf2 acts causally upstream of or within striated muscle cell differentiation [genetic interaction: PMID 18762576]
- Igf2 acts causally upstream of or within positive regulation of multicellular organism growth [mutant phenotype: PMID 9203585]
- Igf2 has protein binding; input Myorg [physical interaction: PMID 19706595]
- Igf2 has protein binding; input Igfbp5 [physical interaction: PMID 14566968]
Other statements:
- Igf2 (located in extracellular region) [direct assay: PMID 18762576]